A compound

## Properties
  Formula: C30H50O
  Exact mass: 426.3862
  Mol weight: 426.72

## Reactions
  (S)-2,3-Epoxysqualene <=> this compound (R09911, EC 5.4.99.51)

Name of this compound: Baccharis oxide
KEGG compound C20189

## Cross-references
  PubChem: 163311932
